cycloartenyl ferulate
Homo sapiens, Comparative Toxicogenomics Database, MeSH C540967

Interactions in context:
- ABCC1 protein promotes the reaction [cycloartenyl ferulate results in increased transport of and results in decreased abundance of Paraquat] (PMID 26358524)
- cycloartenyl ferulate inhibits the reaction [Paraquat results in decreased expression of ABCC1 protein] (PMID 26358524)

Effects on cell and tissue processes:
- ABCC1 protein promotes the reaction [cycloartenyl ferulate inhibits the reaction [Paraquat results in increased negative regulation of mitotic cell cycle phase transition]], in Kidney Tubules, Proximal, Cell Line, Transformed (PMID 26358524)
- cycloartenyl ferulate inhibits the reaction [Paraquat results in increased negative regulation of mitotic cell cycle phase transition], in Kidney Tubules, Proximal, Cell Line, Transformed (PMID 26358524)
- ABCC1 protein promotes the reaction [cycloartenyl ferulate inhibits the reaction [Paraquat results in increased positive regulation of apoptotic DNA fragmentation]], in Kidney Tubules, Proximal, Cell Line, Transformed (PMID 26358524)
- cycloartenyl ferulate inhibits the reaction [Paraquat results in increased positive regulation of apoptotic DNA fragmentation], in Kidney Tubules, Proximal, Cell Line, Transformed (PMID 26358524)
- cycloartenyl ferulate results in increased xenobiotic transport, in Kidney Tubules, Proximal, Cell Line, Transformed (PMID 26358524)
- [cycloartenyl ferulate results in increased xenobiotic transport] which results in increased transport of and results in decreased abundance of Paraquat, in Kidney Tubules, Proximal, Cell Line, Transformed (PMID 26358524)
